OR51D1 (olfactory receptor, family 51, subfamily D, member 1)
Signalling relations curated in SPIKE. Organism: Homo sapiens.

- Member of: Olfactory receptors-F51 (family)